Organism: Solanum tuberosum (Potato)

Sub-pathway: trans-cinnamate from L-phenylalanine
Step 1 of 1: Phenylalanine ammonia-lyase 1, gene PAL-1, UniProt P31425, EC 4.3.1.24
  L-phenylalanine = (E)-cinnamate + NH4(+) [RHEA:21384]
  Location: Cytoplasm
  Evidence for the pathway: curator inference
Step 1 of 1: Phenylalanine ammonia-lyase 2, gene PAL-2, UniProt P31426, EC 4.3.1.24
  L-phenylalanine = (E)-cinnamate + NH4(+) [RHEA:21384]
  Location: Cytoplasm
  Function: This is a key enzyme of plant metabolism catalyzing the first reaction in the biosynthesis from L-phenylalanine of a wide variety of natural products based on the phenylpropane skeleton.
  Evidence for the pathway: curator inference

Pathway: trans-cinnamate biosynthesis (phenylpropanoid metabolism) in Solanum tuberosum (Potato).
